A mathematical model
Converted automatically from a diagram. The converter did not recognize some arrows, so a reaction below may stand for an inhibition or another kind of link.

Compartments: comp_0 (size 1); amyloid-beta promotes  δ-secretase expression (size 1); default (size 1)

Species
- mRNA [comp_0]: symbol species_0; initial 0
- Tau (1-368) fragment
 [amyloid-beta promotes  δ-secretase expression]: symbol species_1; initial 0
- amyloid-beta [amyloid-beta promotes  δ-secretase expression]: symbol species_2; initial 0
- STAT1
 [comp_0]: symbol species_3; initial 0
- LGMN [comp_0]: symbol species_4; initial 0; Ensembl ENSG00000100600
- Dopamine [amyloid-beta promotes  δ-secretase expression]: symbol species_5; initial 0
- MAO B
 [amyloid-beta promotes  δ-secretase expression]: symbol species_6; initial 0
- SRPK2 fragment [amyloid-beta promotes  δ-secretase expression]: symbol species_7; initial 0
- α-synuclein [amyloid-beta promotes  δ-secretase expression]: symbol species_8; initial 0
- SET fragment [amyloid-beta promotes  δ-secretase expression]: symbol species_9; initial 0
- SET [amyloid-beta promotes  δ-secretase expression]: symbol species_10; initial 0
- DOPAL [amyloid-beta promotes  δ-secretase expression]: symbol species_11; initial 0; CHEBI:27978
- BACE1
 [comp_0]: symbol species_12; initial 0
- TDP-43 fragment [amyloid-beta promotes  δ-secretase expression]: symbol species_13; initial 0
- Tau  [amyloid-beta promotes  δ-secretase expression]: symbol species_14; initial 0
- AKT [amyloid-beta promotes  δ-secretase expression]: symbol species_15; initial 0
- δ-secretase
 [amyloid-beta promotes  δ-secretase expression]: symbol species_16; initial 0
- δ-secretase [amyloid-beta promotes  δ-secretase expression]: symbol species_17; initial 0
- AKT [amyloid-beta promotes  δ-secretase expression]: symbol species_18; initial 0
- Tau [amyloid-beta promotes  δ-secretase expression]: symbol species_19; initial 0
- TrkB [amyloid-beta promotes  δ-secretase expression]: symbol species_20; initial 0
- BDNF [default]: symbol species_21; initial 0
- TDP-43 [amyloid-beta promotes  δ-secretase expression]: symbol species_22; initial 0
- C/EBP𝛽 [comp_0]: symbol species_23; initial 0
- SRPK2 [amyloid-beta promotes  δ-secretase expression]: symbol species_24; initial 0
- APP [amyloid-beta promotes  δ-secretase expression]: symbol species_25; initial 0
- α-synuclein (1-103) fragment [amyloid-beta promotes  δ-secretase expression]: symbol species_26; initial 0

Reactions
1. id2960d61b (biochemical reaction): APP [amyloid-beta promotes  δ-secretase expression] => amyloid-beta [amyloid-beta promotes  δ-secretase expression]
   catalysts: δ-secretase
 [amyloid-beta promotes  δ-secretase expression], BACE1
 [comp_0]
2. ide84b785d: DOPAL [amyloid-beta promotes  δ-secretase expression] => δ-secretase
 [amyloid-beta promotes  δ-secretase expression]
3. id1610061a: BDNF [default] => TrkB [amyloid-beta promotes  δ-secretase expression]
4. id8e405755: mRNA [comp_0] => δ-secretase
 [amyloid-beta promotes  δ-secretase expression]
5. id81e412ea: α-synuclein (1-103) fragment [amyloid-beta promotes  δ-secretase expression] => TrkB [amyloid-beta promotes  δ-secretase expression]
6. idc8f43ae7 (biochemical reaction): δ-secretase
 [amyloid-beta promotes  δ-secretase expression] => δ-secretase [amyloid-beta promotes  δ-secretase expression]
   catalysts: AKT [amyloid-beta promotes  δ-secretase expression] (species_15), SRPK2 [amyloid-beta promotes  δ-secretase expression]
7. id27acc3ef (biochemical reaction): SRPK2 [amyloid-beta promotes  δ-secretase expression] => SRPK2 fragment [amyloid-beta promotes  δ-secretase expression]
   catalyst: δ-secretase
 [amyloid-beta promotes  δ-secretase expression]
8. ida8d8beb: C/EBP𝛽 [comp_0] => LGMN [comp_0]
9. id4bea0ac7: STAT1
 [comp_0] => BACE1
 [comp_0]
10. idab054f4f (biochemical reaction): Tau [amyloid-beta promotes  δ-secretase expression] => Tau (1-368) fragment
 [amyloid-beta promotes  δ-secretase expression]
11. id1a41e81d (biochemical reaction): TDP-43 [amyloid-beta promotes  δ-secretase expression] => TDP-43 fragment [amyloid-beta promotes  δ-secretase expression]
12. ide02413c7: Tau (1-368) fragment
 [amyloid-beta promotes  δ-secretase expression] => STAT1
 [comp_0]
13. id8e743321 (biochemical reaction): LGMN [comp_0] => mRNA [comp_0]
14. id6bc4cd45: TrkB [amyloid-beta promotes  δ-secretase expression] => C/EBP𝛽 [comp_0]
15. id1e78bfcf (biochemical reaction): SET [amyloid-beta promotes  δ-secretase expression] => SET fragment [amyloid-beta promotes  δ-secretase expression]
16. idf10ea0c4 (biochemical reaction): AKT [amyloid-beta promotes  δ-secretase expression] (species_18) => AKT [amyloid-beta promotes  δ-secretase expression] (species_15)
   catalyst: TrkB [amyloid-beta promotes  δ-secretase expression]
17. id446c1dfc (biochemical reaction): Dopamine [amyloid-beta promotes  δ-secretase expression] => DOPAL [amyloid-beta promotes  δ-secretase expression]
   catalyst: MAO B
 [amyloid-beta promotes  δ-secretase expression]
18. idf9476c0a: amyloid-beta [amyloid-beta promotes  δ-secretase expression] => LGMN [comp_0]
19. id5a3c0603 (biochemical reaction): α-synuclein [amyloid-beta promotes  δ-secretase expression] => α-synuclein (1-103) fragment [amyloid-beta promotes  δ-secretase expression]
   catalyst: δ-secretase
 [amyloid-beta promotes  δ-secretase expression]
20. id685eec5d: Tau (1-368) fragment
 [amyloid-beta promotes  δ-secretase expression] => TrkB [amyloid-beta promotes  δ-secretase expression]
21. ideda33385: α-synuclein (1-103) fragment [amyloid-beta promotes  δ-secretase expression] => MAO B
 [amyloid-beta promotes  δ-secretase expression]
22. idc229af7c (biochemical reaction): Tau  [amyloid-beta promotes  δ-secretase expression] => Tau [amyloid-beta promotes  δ-secretase expression]
   complete inhibitor: SET fragment [amyloid-beta promotes  δ-secretase expression]

This is WP5372 (SBML model, repository egonw/daniela).

Publication: PMID 31911834

δ-secretase in neurodegenerative diseases. Dear Prof. Digles,
Best regards,
δ-secretase in neurodegenerative diseases δ-secretase in neurodegenerative diseases δ-secretase in neurodegenerative diseases
[-:-] This database type is not implemented yet: Uniprot-SwissProt; resource: P10636 [-:-] This database type is not implemented yet: Uniprot-SwissProt; resource: P05067 [-:-] This database type is not implemented yet: Uniprot-SwissProt; resource: P42224 [-:-] This database type is not implemented yet: Uniprot-SwissProt; resource: Q16620 [-:-] This database type is not implemented yet: Uniprot-SwissProt; resource: P23560 [-:-] This database type is not implemented yet: Uniprot-SwissProt; resource: P56817 [-:-] This database type is not implemented yet: Uniprot-SwissProt; resource: Q01105 [-:-] This database type is not implemented yet: Uniprot-SwissProt; resource: P10636 [-:-] This database type is not implemented yet: Uniprot-SwissProt; resource: P17676 [-:-] This database type is not implemented yet: Uniprot-SwissProt; resource: Q13148 [-:-] This database type is not implemented yet: Uniprot-SwissProt; resource: P27338 [-:-] This database type is not implemented yet: Uniprot-SwissProt; resource: P37840 [-:-] This database type is not implemented yet: Uniprot-SwissProt; resource: P78362 [TRANSCRIPTION_TRANSLATION:id8e743321] Invalid interaction type. [STIMULATION:id4bea0ac7] Invalid interaction type. [STIMULATION:ide84b785d] Invalid interaction type. [STIMULATION:id8e405755] Invalid interaction type. [STIMULATION:idf9476c0a] Invalid interaction type. [CATALYSIS:idc8b18fa8] Interaction can not connect two anchors. [CATALYSIS:idd15557ac] Interaction can not connect two anchors. [CATALYSIS:idfa36a0c6] Interaction can not connect two anchors. [HeterodimerAssociationReaction:ideda33385] Reaction should contain at least 2 reactants. GraphId: ideda33385 [HeterodimerAssociationReaction:id1610061a] Reaction should contain at least 2 reactants. GraphId: id1610061a [HeterodimerAssociationReaction:ida8d8beb] Reaction should contain at least 2 reactants. GraphId: ida8d8beb [HeterodimerAssociationReaction:ide02413c7] Reaction should contain at least 2 reactants. GraphId: ide02413c7